Toll-Like Receptors Gene Polymorphisms in Autoimmune Disease
Toll-Like Receptors Gene Polymorphisms in Autoimmune Disease. Yingchi Zhang, et al. Front Immunol. 2021;12:672346. PMC8107678, F1

TLR signaling pathway. Ligand binding induces receptor dimerization and TLR interacts with TIR domain-containing adaptor proteins. (Left) TLR signaling occurs through a MYD88-dependent pathway. (Right) TLRs require other TIR domain-containing adaptors to induce cytokine expression, including TIRAP and TCAM. Purple ellipses denote conserved TIR domains. SOCS is a negative regulator of intracelluar cytokine signaling that can inhibit TLR responses.

Candidate Homo sapiens genes, from OCR of the figure and alias matching: TRAF6, MYD88, TIRAP
